Organism: Homo sapiens
Source: CollecTRI2
Regulator class: DNA-binding transcription factor
Content: signed links from curated resources and from text mining of abstracts (ExTRI2); counts in brackets are statements of an increase or a decrease

Activated targets (3):
- SOX11 (SRY-box transcription factor 11): ExTRI2; PMID 25892704
- ZIC1 (Zic family zinc finger 1): ExTRI2; PMID 35178396
- ZIC2 (Zic family zinc finger 2): ExTRI2 (2 up, 0 down); PMID 35178396, 25892704

Targets with no sign in the literature, given a positive sign by the database's default rules (3):
- SNAI3 (snail family transcriptional repressor 3): ExTRI2; PMID 30252597
- SOX9 (SRY-box transcription factor 9): ExTRI2; PMID 35178396
- TWIST1 (twist family bHLH transcription factor 1): ExTRI2; PMID 35178396

Regulator: FOXD4 (forkhead box D4)
